Organism: Homo sapiens
Source: UniProt tissue, tissue

Members (8):
- ARMC12, CCDC136, FATE1, NAA15, PRICKLE2, SLC5A8, TACC1, TFF1

Category: Gastric cancer